Caption: Working model of innate immune sensing of tumors that leads to spontaneous T cell responses in vivo. The STING pathway is activated within intra-tumoral dendritic cells (DCs) by tumor-derived DNA. Recognition of cytosolic DNA by cyclic GMP-AMP (cGAMP) synthase (cGAS) leads to the generation of cGAMP, the endogenous ligand of STING (stimulator of interferon genes). Therapeutically, the STING pathway can be stimulated by direct STING agonists, when the compounds are injected into the tumor site. This results in the phosphorylation of tank-binding kinase 1 (TBK1) and the transcription factor interferon regulatory factor 3 (IRF3), which induces expression of the type I IFN genes. Type I IFN signaling in the BATF3 (basic leucine zipper transcription factor ATF-like 3)-lineage of DCs leads to antigen-specific T cell priming, generating spontaneous anti-tumor T cell responses in vivo. Recruitment of effector T cells into the tumor microenvironment is then facilitated by the release of CXCL9/10 chemokines from DCs and other cells at the tumor site. Successfully recruited activated T cells induce direct tumor cell killing, leading to measurable tumor shrinkage.
Paper: Endogenous and pharmacologic targeting of the STING pathway in cancer immunotherapy. Leticia Corrales, et al. Cytokine. ;77:245-247. PMC4666728, F1
Pathway figure: Working model of innate immune sensing of tumors that leads to spontaneous T cell responses in vivo
